iEcolC_1368: Membrane Lipid Metabolism
Organism: Escherichia coli ATCC 8739
52 reactions and 15 genes.

- FAD + Octanoyl-CoA (n-C8:0CoA) <-> FADH2 + Trans-Oct-2-enoyl-CoA in the cytosol. Acyl-CoA dehydrogenase (octanoyl-CoA) (EC 1.3.99.3, 1.3.99.-, 1.3.3.6, 1.3.8.8, 1.3.8.7), encoded by EcolC_3399. Rhea 48182, 30945; KEGG R03777; MetaNetX MNXR95304.
- (S)-3-Hydroxyoctanoyl-CoA <-> H2O + Trans-Oct-2-enoyl-CoA in the cytosol. 3-hydroxyacyl-CoA dehydratase (3-hydroxyoctanoyl-CoA) (EC 4.2.1.17, 4.2.1.74), encoded by EcolC_4164 or EcolC_1312. Rhea 31202, 31200; KEGG R04746; MetaNetX MNXR97888.
- Decanoyl-CoA (n-C10:0CoA) + FAD <-> Trans-Dec-2-enoyl-CoA + FADH2 in the cytosol. Acyl-CoA dehydrogenase (decanoyl-CoA) (EC 1.3.99.3), encoded by EcolC_3399. MetaNetX MNXR95298.
- (S)-3-Hydroxydecanoyl-CoA <-> Trans-Dec-2-enoyl-CoA + H2O in the cytosol. 3-hydroxyacyl-CoA dehydratase (3-hydroxydecanoyl-CoA) (EC 4.2.1.17, 4.2.1.74), encoded by EcolC_4164 or EcolC_1312. Rhea 31193, 31191; KEGG R04744; MetaNetX MNXR97889.
- Dodecanoyl-CoA (n-C12:0CoA) + FAD <-> Trans-Dodec-2-enoyl-CoA + FADH2 in the cytosol. Acyl-CoA dehydrogenase (dodecanoyl-CoA) (EC 1.3.99.3, 1.3.99.-, 1.3.3.6, 1.3.8.8, 1.3.8.7), encoded by EcolC_3399. Rhea 47298, 47296; KEGG R03857; MetaNetX MNXR95299.
- (S)-3-Hydroxydodecanoyl-CoA <-> Trans-Dodec-2-enoyl-CoA + H2O in the cytosol. 3-hydroxyacyl-CoA dehydratase (3-hydroxydodecanoyl-CoA) (EC 4.2.1.17, 4.2.1.74), encoded by EcolC_4164 or EcolC_1312. Rhea 31078, 31075; KEGG R04170; MetaNetX MNXR97890.
- FAD + Tetradecanoyl-CoA (n-C14:0CoA) <-> FADH2 + Trans-Tetradec-2-enoyl-CoA in the cytosol. Acyl-CoA dehydrogenase (tetradecanoyl-CoA) (EC 1.3.99.3, 1.3.8.9, 1.3.99.-, 1.3.3.6, 1.3.8.8, 1.3.8.7), encoded by EcolC_3399. Rhea 28361, 28358; KEGG R03990; MetaNetX MNXR95300.
- Tetradecenoyl-CoA (n-C14:1CoA) <-> Trans-Tetradec-2-enoyl-CoA in the cytosol. 3-cis-2-trans-enoyl-CoA isomerase (EC 5.3.3.8), encoded by EcolC_4164. MetaNetX MNXR96940.
- (S)-3-Hydroxytetradecanoyl-CoA <-> H2O + Trans-Tetradec-2-enoyl-CoA in the cytosol. 3-hydroxyacyl-CoA dehydratase (3-hydroxytetradecanoyl-CoA) (EC 4.2.1.17, 4.2.1.74), encoded by EcolC_4164 or EcolC_1312. Rhea 31173, 31171; KEGG R04740; MetaNetX MNXR97891.
- FAD + Stearoyl-CoA (n-C18:0CoA) <-> FADH2 + Trans-Octadec-2-enoyl-CoA in the cytosol. Acyl-CoA dehydrogenase (octadecanoyl-CoA), encoded by EcolC_3399. Rhea 40846, 47240; MetaNetX MNXR95317.
- Octadecenoyl-CoA (n-C18:1CoA) <-> Trans-Octadec-2-enoyl-CoA in the cytosol. 3-cis-2-trans-enoyl-CoA isomerase (EC 5.3.3.8), encoded by EcolC_4164. MetaNetX MNXR96942.
- (S)-3-Hydroxyoctadecanoyl-CoA <-> H2O + Trans-Octadec-2-enoyl-CoA in the cytosol. 3-hydroxyacyl-CoA dehydratase (3-hydroxyoctadecanoyl-CoA) (EC 4.2.1.134, 4.2.1.17), encoded by EcolC_4164 or EcolC_1312. MetaNetX MNXR97893.
- Butanoyl-CoA + FAD <-> Crotonoyl-CoA + FADH2 in the cytosol. Acyl-CoA dehydrogenase (butanoyl-CoA) (EC 1.3.99.3, 1.3.8.1, 1.3.99.-, 1.3.3.6, 1.3.8.7), encoded by EcolC_3399. Rhea 24006, 30733; KEGG R01175; MetaNetX MNXR95302.
- (S)-3-Hydroxybutanoyl-CoA <-> Crotonoyl-CoA + H2O in the cytosol. 3-hydroxyacyl-CoA dehydratase (3-hydroxybutanoyl-CoA) (EC 4.2.1.150, 4.2.1.17, 4.2.1.55), encoded by EcolC_4164 or EcolC_1312. Rhea 26559, 26558; KEGG R03026; MetaNetX MNXR97883.
- FAD + Hexanoyl-CoA (n-C6:0CoA) <-> FADH2 + Trans-Hex-2-enoyl-CoA in the cytosol. Acyl-CoA dehydrogenase (hexanoyl-CoA) (EC 1.3.99.3), encoded by EcolC_3399. MetaNetX MNXR95303.
- (S)-3-Hydroxyhexanoyl-CoA <-> H2O + Trans-Hex-2-enoyl-CoA in the cytosol. 3-hydroxyacyl-CoA dehydratase (3-hydroxyhexanoyl-CoA) (EC 4.2.1.17, 4.2.1.74), encoded by EcolC_4164 or EcolC_1312. Rhea 30548, 30547; KEGG R04749; MetaNetX MNXR97886.
- Hexadecenoyl-CoA (n-C16:1CoA) <-> Trans-Hexadec-2-enoyl-CoA in the cytosol. 3-cis-2-trans-enoyl-CoA isomerase (EC 5.3.3.8), encoded by EcolC_4164. MetaNetX MNXR96941.
- FAD + Palmitoyl-CoA (n-C16:0CoA) <-> FADH2 + Trans-Hexadec-2-enoyl-CoA in the cytosol. Acyl-CoA dehydrogenase (hexadecanoyl-CoA) (EC 1.3.99.3, 1.3.8.9, 1.3.99.-, 1.3.3.6, 1.3.8.8, 1.3.8.7), encoded by EcolC_3399. Rhea 43449, 30748; KEGG R01279; MetaNetX MNXR95301.
- (S)-3-Hydroxyhexadecanoyl-CoA <-> H2O + Trans-Hexadec-2-enoyl-CoA in the cytosol. 3-hydroxyacyl-CoA dehydratase (3-hydroxyhexadecanoyl-CoA) (EC 4.2.1.17, 4.2.1.74), encoded by EcolC_4164 or EcolC_1312. Rhea 31163, 31166; KEGG R04738; MetaNetX MNXR97892.
- Octadecenoyl-CoA (n-C18:1CoA) -> Trans-Octadec-2-enoyl-CoA in the cytosol. 3-cis-2-trans-enoyl-CoA isomerase (EC 5.3.3.8), encoded by EcolC_4164. MetaNetX MNXR96942.
- Hexadecenoyl-CoA (n-C16:1CoA) -> Trans-Hexadec-2-enoyl-CoA in the cytosol. 3-cis-2-trans-enoyl-CoA isomerase (EC 5.3.3.8), encoded by EcolC_4164. MetaNetX MNXR96941.
- Tetradecenoyl-CoA (n-C14:1CoA) -> Trans-Tetradec-2-enoyl-CoA in the cytosol. 3-cis-2-trans-enoyl-CoA isomerase (EC 5.3.3.8), encoded by EcolC_4164. MetaNetX MNXR96940.
- Acyl carrier protein + Acetyl-CoA <-> Acetyl-ACP + CoA in the cytosol. Acetyl-CoA ACP transacylase (EC 2.3.1.180, 2.3.1.85, 2.3.1.86, 2.3.1.179, 2.3.1.-, 2.3.1.38, 2.3.1.41), encoded by EcolC_2507 and EcolC_2510. KEGG R01624; MetaNetX MNXR95376.
- Acetyl-ACP + H+ + Malonyl-[acyl-carrier protein] -> Acyl carrier protein + Acetoacetyl-ACP + CO2 in the cytosol. Beta-ketoacyl-ACP synthase (EC 2.3.1.180, 2.3.1.85, 2.3.1.86, 2.3.1.179, 2.3.1.-, 2.3.1.41), encoded by EcolC_1329 or EcolC_2506. KEGG R04355; MetaNetX MNXR100912.
- Acyl carrier protein + Malonyl CoA <-> CoA + Malonyl-[acyl-carrier protein] in the cytosol. Malonyl-CoA-ACP transacylase (EC 2.3.1.85, 2.3.1.86, 2.3.1.0, 2.3.1.39, 2.3.1.-), encoded by EcolC_2507 and EcolC_2509. KEGG R01626; MetaNetX MNXR101421.
- H+ + Malonyl-[acyl-carrier protein] -> Acetyl-ACP + CO2 in the cytosol. Malonyl-ACP decarboxylase (EC 4.1.1.87), encoded by EcolC_1329. KEGG R09482; MetaNetX MNXR101327.
- Acetyl-CoA + H+ + Malonyl-[acyl-carrier protein] -> Acetoacetyl-ACP + CO2 + CoA in the cytosol. Beta-ketoacyl-ACP synthase (2) (EC 2.3.1.180), encoded by EcolC_2510. KEGG R10707; MetaNetX MNXR100913.
- 2 Acetyl-CoA <-> Acetoacetyl-CoA + CoA in the cytosol. Acetyl-CoA C-acetyltransferase (EC 2.3.1.9), encoded by EcolC_1426 or EcolC_1311 or EcolC_4165. Rhea 21038, 21037; KEGG R00238; MetaNetX MNXR95194.
- Acetoacetyl-CoA + H+ + NADH <-> (S)-3-Hydroxybutanoyl-CoA + NAD+ in the cytosol. 3-hydroxyacyl-CoA dehydrogenase (acetoacetyl-CoA) (EC 1.1.1.35), encoded by EcolC_4164 or EcolC_1312. Rhea 30801, 30802; KEGG R01975; MetaNetX MNXR100541.
- (S)-3-Hydroxybutanoyl-CoA + NAD+ -> Acetoacetyl-CoA + H+ + NADH in the cytosol. 3-hydroxyacyl-CoA dehydrogenase (acetoacetyl-CoA) (EC 1.1.1.35), encoded by EcolC_4164 or EcolC_1312. Rhea 30801, 30802; KEGG R01975; MetaNetX MNXR100541.
- Acetyl-CoA + Butanoyl-CoA <-> 3-Oxohexanoyl-CoA + CoA in the cytosol. Acetyl-CoA C-acyltransferase (butanoyl-CoA) (r) (EC 2.3.1.9, 2.3.1.16), encoded by EcolC_1311 or EcolC_4165. Rhea 31114, 31113; KEGG R01177; MetaNetX MNXR95196.
- 3-Oxohexanoyl-CoA + H+ + NADH <-> (S)-3-Hydroxyhexanoyl-CoA + NAD+ in the cytosol. 3-hydroxyacyl-CoA dehydrogenase (3-oxohexanoyl-CoA) (EC 1.1.1.35, 1.1.1.211), encoded by EcolC_4164 or EcolC_1312. Rhea 31145, 31144; KEGG R04748; MetaNetX MNXR100543.
- (S)-3-Hydroxyhexanoyl-CoA + NAD+ -> 3-Oxohexanoyl-CoA + H+ + NADH in the cytosol. 3-hydroxyacyl-CoA dehydrogenase (3-oxohexanoyl-CoA) (EC 1.1.1.35, 1.1.1.211), encoded by EcolC_4164 or EcolC_1312. Rhea 31145, 31144; KEGG R04748; MetaNetX MNXR100543.
- Acetyl-CoA + Hexanoyl-CoA (n-C6:0CoA) <-> 3-Oxooctanoyl-CoA + CoA in the cytosol. Acetyl-CoA C-acyltransferase (hexanoyl-CoA) (r) (EC 2.3.1.9), encoded by EcolC_1311 or EcolC_4165. MetaNetX MNXR95197.
- 3-Oxooctanoyl-CoA + H+ + NADH <-> (S)-3-Hydroxyoctanoyl-CoA + NAD+ in the cytosol. 3-hydroxyacyl-CoA dehydrogenase (3-oxooctanoyl-CoA) (EC 1.1.1.35, 1.1.1.211), encoded by EcolC_4164 or EcolC_1312. Rhea 31196, 31198; KEGG R04745; MetaNetX MNXR100544.
- (S)-3-Hydroxyoctanoyl-CoA + NAD+ -> 3-Oxooctanoyl-CoA + H+ + NADH in the cytosol. 3-hydroxyacyl-CoA dehydrogenase (3-oxooctanoyl-CoA) (EC 1.1.1.35, 1.1.1.211), encoded by EcolC_1312 or EcolC_4164. Rhea 31196, 31198; KEGG R04745; MetaNetX MNXR100544.
- Acetyl-CoA + Octanoyl-CoA (n-C8:0CoA) <-> 3-Oxodecanoyl-CoA + CoA in the cytosol. Acetyl-CoA C-acyltransferase (octanoyl-CoA) (r) (EC 2.3.1.9, 2.3.1.16), encoded by EcolC_1311 or EcolC_4165. Rhea 31087, 31089; KEGG R03778; MetaNetX MNXR95198.
- 3-Oxodecanoyl-CoA + H+ + NADH <-> (S)-3-Hydroxydecanoyl-CoA + NAD+ in the cytosol. 3-hydroxyacyl-CoA dehydrogenase (3-oxodecanoyl-CoA) (EC 1.1.1.35, 1.1.1.211), encoded by EcolC_4164 or EcolC_1312. Rhea 31190, 31187; KEGG R04743; MetaNetX MNXR100545.
- (S)-3-Hydroxydecanoyl-CoA + NAD+ -> 3-Oxodecanoyl-CoA + H+ + NADH in the cytosol. 3-hydroxyacyl-CoA dehydrogenase (3-oxodecanoyl-CoA) (EC 1.1.1.35, 1.1.1.211), encoded by EcolC_4164 or EcolC_1312. Rhea 31190, 31187; KEGG R04743; MetaNetX MNXR100545.
- Acetyl-CoA + Decanoyl-CoA (n-C10:0CoA) <-> 3-Oxododecanoyl-CoA + CoA in the cytosol. Acetyl-CoA C-acyltransferase (decanoyl-CoA) (r) (EC 2.3.1.9), encoded by EcolC_1311 or EcolC_4165. MetaNetX MNXR95199.
- 3-Oxododecanoyl-CoA + H+ + NADH <-> (S)-3-Hydroxydodecanoyl-CoA + NAD+ in the cytosol. 3-hydroxyacyl-CoA dehydrogenase (3-oxododecanoyl-CoA) (EC 1.1.1.35, 1.1.1.211), encoded by EcolC_4164 or EcolC_1312. Rhea 31182, 31181; KEGG R04741; MetaNetX MNXR100546.
- (S)-3-Hydroxydodecanoyl-CoA + NAD+ -> 3-Oxododecanoyl-CoA + H+ + NADH in the cytosol. 3-hydroxyacyl-CoA dehydrogenase (3-oxododecanoyl-CoA) (EC 1.1.1.35, 1.1.1.211), encoded by EcolC_4164 or EcolC_1312. Rhea 31182, 31181; KEGG R04741; MetaNetX MNXR100546.
- Acetyl-CoA + Dodecanoyl-CoA (n-C12:0CoA) <-> 3-Oxotetradecanoyl-CoA + CoA in the cytosol. Acetyl-CoA C-acyltransferase (dodecanoyl-CoA) (r) (EC 2.3.1.9, 2.3.1.16), encoded by EcolC_1311 or EcolC_4165. Rhea 31093, 31094; KEGG R03858; MetaNetX MNXR95201.
- 3-Oxotetradecanoyl-CoA + H+ + NADH <-> (S)-3-Hydroxytetradecanoyl-CoA + NAD+ in the cytosol. 3-hydroxyacyl-CoA dehydrogenase (3-oxotetradecanoyl-CoA) (EC 1.1.1.35, 1.1.1.211), encoded by EcolC_4164 or EcolC_1312. Rhea 31169, 31167; KEGG R04739; MetaNetX MNXR100547.
- (S)-3-Hydroxytetradecanoyl-CoA + NAD+ -> 3-Oxotetradecanoyl-CoA + H+ + NADH in the cytosol. 3-hydroxyacyl-CoA dehydrogenase (3-oxotetradecanoyl-CoA) (EC 1.1.1.35, 1.1.1.211), encoded by EcolC_4164 or EcolC_1312. Rhea 31169, 31167; KEGG R04739; MetaNetX MNXR100547.
- Acetyl-CoA + Tetradecanoyl-CoA (n-C14:0CoA) <-> 3-Oxohexadecanoyl-CoA + CoA in the cytosol. Acetyl-CoA C-acyltransferase (tetradecanoyl-CoA) (r) (EC 2.3.1.9, 2.3.1.16, 2.3.1.155), encoded by EcolC_1311 or EcolC_4165. Rhea 18163, 18164; KEGG R03991; MetaNetX MNXR95203.
- 3-Oxohexadecanoyl-CoA + H+ + NADH <-> (S)-3-Hydroxyhexadecanoyl-CoA + NAD+ in the cytosol. 3-hydroxyacyl-CoA dehydrogenase (3-oxohexadecanoyl-CoA) (EC 1.1.1.35, 1.1.1.211), encoded by EcolC_4164 or EcolC_1312. Rhea 31161, 31160; KEGG R04737; MetaNetX MNXR100548.
- (S)-3-Hydroxyhexadecanoyl-CoA + NAD+ -> 3-Oxohexadecanoyl-CoA + H+ + NADH in the cytosol. 3-hydroxyacyl-CoA dehydrogenase (3-oxohexadecanoyl-CoA) (EC 1.1.1.35, 1.1.1.211), encoded by EcolC_4164 or EcolC_1312. Rhea 31161, 31160; KEGG R04737; MetaNetX MNXR100548.
- 3-Oxooctadecanoyl-CoA + CoA <-> Acetyl-CoA + Palmitoyl-CoA (n-C16:0CoA) in the cytosol. Acetyl-CoA acyltransferase (hexadecanoyl-CoA), (r), encoded by EcolC_1311 or EcolC_4165. Rhea 35282, 35280; MetaNetX MNXR95204.
- Acetyl-CoA + ATP + Bicarbonate -> ADP + H+ + Malonyl CoA + Phosphate in the cytosol. Acetyl-CoA carboxylase (EC 6.4.1.2), encoded by EcolC_3475 and EcolC_1336 and EcolC_0451 and EcolC_0450. Rhea 11308, 11311; KEGG R00742; MetaNetX MNXR95219.
- 3-Oxooctadecanoyl-CoA + H+ + NADH <-> (S)-3-Hydroxyoctadecanoyl-CoA + NAD+ in the cytosol. 3-hydroxyacyl-CoA dehydrogenase (3-oxooctadecanoyl-CoA), peroxisomal (EC 1.1.1.35), encoded by EcolC_4164 or EcolC_1312. MetaNetX MNXR100549.
- (S)-3-Hydroxyoctadecanoyl-CoA + NAD+ -> 3-Oxooctadecanoyl-CoA + H+ + NADH in the cytosol. 3-hydroxyacyl-CoA dehydrogenase (3-oxooctadecanoyl-CoA) (EC 1.1.1.35), encoded by EcolC_4164 or EcolC_1312. MetaNetX MNXR100549.